Pathway figure: Role of Notch signaling in the mammalian heart
Paper: Role of Notch signaling in the mammalian heart. X.L. Zhou, et al. Braz J Med Biol Res. 2014 Jan;47(1):1-10. PMC3932967, Figure 2
Possible Homo sapiens genes, matched automatically to the figure's text: BMP2, MMP2, NRG1, BMP10, CDH5, TBX2

Caption: . Summary of cardiac developmental aspects of Notch signaling. A, Notch signaling affects AVC development via BMP 2/Tbx 2 pathway. B, Notch signaling initiates EMT via MMP-2, snail/VE-cadherin, VEGFR2/VEGF, and PI3K/Akt/eNOS pathways. EMT is a required step for valve development. C, Notch signaling promotes ventricular trabecular formation dependent on NRG1-ErbB2/4, Ephrin B2/Eph B4, and BMP-10 signaling pathways. D, Notch signaling stimulates smooth muscle differentiation during OFT development. E, Notch signaling modulates coronary vessel morphogenesis in which the embryonic epicardium actively participates. F, Notch signaling regulates cardiac conduction system function via effects on the atrioventricular node. AVC: atrioventricular canal; BMP-2: bone morphogenetic protein-2; Tbx2: T-box 2; EMT: epithelial-to-mesenchymal transition; MMP-2: matrix metalloproteinase-2; VEGFR 2: vascular endothelial growth factor receptor 2; VEGF: vascular endothelial growth factor; BMP-10: bone morphogenetic protein-10; OFT: outflow tract.
